Organism: Homo sapiens
Source: DisGeNet, disease

Members (28):
1. BHMT, CCL2, CECR2, CSF2, CYP1A2, FOLR1, FOLR2, FUZ, GHRL, GLI3, GRHL3, IFNG, INS, MTHFD1, MTHFR, NAT2, NPY1R, PAX3, PRSS8, PYY, RRM1, SKI, SPINT2, TBXT, VANGL1, VANGL2, ZIC2, ZIC5

Category: Iniencephaly